folate transformations III (E. coli) (MetaCyc pathway; reactions matched in BKMS-react)

1. ATP + 5-formyltetrahydrofolate = ADP + phosphate + 5,10-methenyltetrahydrofolate
   enzyme: 5-formyltetrahydrofolate cyclo-ligase (EC 6.3.3.2) [Homo sapiens MTHFS; Mus musculus Mthfs; Saccharomyces cerevisiae S288C FAU1; Escherichia coli K-12 ygfA; Arabidopsis thaliana 5FCL]
   note: natural substrates
   ids: KEGG R02301; MetaCyc 5-FORMYL-THF-CYCLO-LIGASE-RXN; SABIO-RK 2263; BRENDA BR127,BS453763
2. 5-methyltetrahydrofolate + NAD+ = 5,10-methylenetetrahydrofolate + NADH + H+
   enzyme: methylenetetrahydrofolate reductase [NAD(P)H] (EC 1.5.1.20) [Saccharomyces cerevisiae S288C MET12; Bacillus subtilis subsp. subtilis str. 168 yitJ]; methylenetetrahydrofolate reductase (NADPH) (EC 1.5.1.53) [Homo sapiens MTHFR; Mus musculus Mthfr; Saccharomyces cerevisiae S288C MET13]; methylenetetrahydrofolate reductase (NADH) (EC 1.5.1.54) [Escherichia coli K-12 metF; Arabidopsis thaliana MTHFR1, MTHFR2]
   note: natural substrates
   ids: KEGG R07168; MetaCyc 1.5.1.20-RXN_WOP,RXN-22438; SABIO-RK 9210; BRENDA BR36896_WOP
3. 5-methyltetrahydrofolate + L-homocysteine = tetrahydrofolate + L-methionine
   enzyme: methionine synthase (EC 2.1.1.13) [Homo sapiens MTR; Mus musculus Mtr; Escherichia coli K-12 metH]; 5-methyltetrahydropteroyltriglutamate-homocysteine S-methyltransferase (EC 2.1.1.14) [Saccharomyces cerevisiae S288C MET6; Escherichia coli K-12 metE; Arabidopsis thaliana MS1, MS2, MS3; Bacillus subtilis subsp. subtilis str. 168 metE]
   note: natural substrates
   ids: KEGG R00946; MetaCyc HOMOCYSMETB12-RXN; SABIO-RK 1260; BRENDA BR40552
4. 5,6,7,8-tetrahydrofolate + NADP+ = 7,8-dihydrofolate + NADPH + H+
   enzyme: dihydrofolate reductase (EC 1.5.1.3) [Homo sapiens DHFR2, DHFR; Mus musculus Dhfr; Saccharomyces cerevisiae S288C DFR1; Escherichia coli K-12 folA, folM; Arabidopsis thaliana THY-1, THY-2; Bacillus subtilis subsp. subtilis str. 168 dfrA]; pteridine reductase (EC 1.5.1.33); 6,7-dihydropteridine reductase (EC 1.5.1.34) [Homo sapiens QDPR; Mus musculus Qdpr; Escherichia coli K-12 nfsB]; methylenetetrahydrofolate dehydrogenase (NADP+) (EC 1.5.1.5) [Homo sapiens MTHFD1, MTHFD2L; Mus musculus Mthfd1, Mthfd2l; Saccharomyces cerevisiae S288C ADE3, MIS1; Escherichia coli K-12 folD; Arabidopsis thaliana FOLD1, FOLD2, FOLD3, FOLD4; Bacillus subtilis subsp. subtilis str. 168 folD]; dihydromonapterin reductase (EC 1.5.1.50) [Escherichia coli K-12 folM]; methylenetetrahydrofolate reductase (NADPH) (EC 1.5.1.53) [Homo sapiens MTHFR; Mus musculus Mthfr; Saccharomyces cerevisiae S288C MET13]
   note: NADH (see R00936); natural substrates
   ids: KEGG R00939; MetaCyc DIHYDROFOLATEREDUCT-RXN,RXN-19329; SABIO-RK 100; BRENDA BR36900
5. 5,10-methylenetetrahydrofolate + dUMP = dihydrofolate + dTMP
   enzyme: thymidylate synthase (EC 2.1.1.45) [Homo sapiens TYMS; Mus musculus Tyms; Saccharomyces cerevisiae S288C CDC21; Escherichia coli K-12 thyA; Arabidopsis thaliana THY-1, THY-2; Bacillus subtilis subsp. subtilis str. 168 thyA1, thyA2]
   note: natural substrates
   ids: KEGG R02101; MetaCyc THYMIDYLATESYN-RXN; SABIO-RK 88; BRENDA BR43900,BS319728
6. 5,10-methylenetetrahydrofolate + glycine + H2O = tetrahydrofolate + L-serine
   enzyme: glycine hydroxymethyltransferase (EC 2.1.2.1) [Homo sapiens SHMT1, SHMT2; Mus musculus Shmt1, Shmt2; Saccharomyces cerevisiae S288C SHM2, SHM1; Escherichia coli K-12 glyA; Arabidopsis thaliana SHM4, SHM5, SHM6, SHM7, SHM1, SHM2, SHM3; Bacillus subtilis subsp. subtilis str. 168 glyA]
   note: natural substrates
   ids: KEGG R00945; MetaCyc GLYOHMETRANS-RXN; SABIO-RK 95; BRENDA BR40573
7. glycine + tetrahydrofolate + NAD+ = 5,10-methylenetetrahydrofolate + NH3 + CO2 + NADH
   enzyme: aminomethyltransferase (EC 2.1.2.10) [Homo sapiens AMT; Mus musculus Amt; Saccharomyces cerevisiae S288C GCV1; Escherichia coli K-12 gcvT; Arabidopsis thaliana GDCST; Bacillus subtilis subsp. subtilis str. 168 gcvT]; glycine cleavage system (EC 1.4.1.27); glycine dehydrogenase (aminomethyl-transferring) (EC 1.4.4.2) [Homo sapiens GLDC; Mus musculus Gldc; Saccharomyces cerevisiae S288C GCV2; Escherichia coli K-12 gcvP; Arabidopsis thaliana GLDP1, GLDP2; Bacillus subtilis subsp. subtilis str. 168 gcvPA, gcvPB]
   note: multienzyme system   multi-step reaction (see R03425+R04125+R03815); Degradation of glycine to ammonia, CO2 and a C1 unit.; natural substrates, multi-step reaction
   ids: KEGG R01221; MetaCyc GCVMULTI-RXN; SABIO-RK 1451; BRENDA BR53167
8. 5,10-methenyltetrahydrofolate + H2O = 10-formyltetrahydrofolate
   enzyme: methenyltetrahydrofolate cyclohydrolase (EC 3.5.4.9) [Homo sapiens MTHFD1, MTHFD2L, MTHFD2; Mus musculus Mthfd1, Mthfd2l, Mthfd2; Saccharomyces cerevisiae S288C ADE3, MIS1; Escherichia coli K-12 folD; Arabidopsis thaliana FOLD1, FOLD2, FOLD3, FOLD4; Bacillus subtilis subsp. subtilis str. 168 folD]
   note: natural substrates
   ids: KEGG R01655; MetaCyc METHENYLTHFCYCLOHYDRO-RXN; SABIO-RK 74; BRENDA BR22746
9. 5,10-methylenetetrahydrofolate + NADP+ = 5,10-methenyltetrahydrofolate + NADPH + H+
   enzyme: methylenetetrahydrofolate dehydrogenase (NAD+) (EC 1.5.1.15) [Homo sapiens MTHFD2L, MTHFD2; Mus musculus Mthfd2l, Mthfd2; Saccharomyces cerevisiae S288C MTD1]; methylenetetrahydrofolate dehydrogenase (NADP+) (EC 1.5.1.5) [Homo sapiens MTHFD1, MTHFD2L; Mus musculus Mthfd1, Mthfd2l; Saccharomyces cerevisiae S288C ADE3, MIS1; Escherichia coli K-12 folD; Arabidopsis thaliana FOLD1, FOLD2, FOLD3, FOLD4; Bacillus subtilis subsp. subtilis str. 168 folD]
   note: natural substrates
   ids: KEGG R01220; MetaCyc METHYLENETHFDEHYDROG-NADP-RXN; SABIO-RK 73; BRENDA BR36902,BS454753
Gene names in square brackets are Swiss-Prot proteins with that EC number.